Text mining of the figure suggests these Homo sapiens genes: RPL23, MDM2, MTOR

Caption: A. Oncogenic RAS induces expression of both RPL23 and p19ARF independently. RPL23 and p19ARF both bind and inhibit MDM2 to stabilize p53.B. The RAS-MAPK-ERK and RAS-PI3K-AKT signaling cascades induce mTOR dependent expression of RPL23.
Paper: RPL23 links oncogenic RAS signaling to p53-mediated tumor suppression. Xuan Meng, et al. Cancer Res. ;76(17):5030-5039. PMC5693225, Figure 6
Pathway figure: RPL23 links oncogenic RAS signaling to p53-mediated tumor suppression
